Pathway figure: Scheme of the model
Paper: A computational rule-based model of MAPK/ERK system regulation. Paweł Kocieniewski, et al. Sci Rep. 2026;16(NA). PMC13149509, F1

Caption: Scheme of the model. (a) The diagram of the RAF/ERK pathway. The model accounts for MAPK/ERK pathway signaling from the level of extracellular EGF stimulation through the distinct membrane and cytoplasmic compartments. It comprises all the tiers of the cascade down to ERK and includes three RAF isoforms (BRAF/CRAF/ARAF) as well as two isoforms of MEK (MEK1/MEK2). (b) The feedback loops architecture. The model accounts for one positive feedback loop (1) SOS-RAS and three negative feedback loops from ERK-PP to (2) SOS, (3) RAF, and (4) MEK. (c) The RAF kinases protein-protein interactions. The model accounts for interactions of the RAF isoforms with 14-3-3 proteins. In particular, BRAF initially binds 14-3-3 via its C-terminus, while CRAF and ARAF bind via their N-terminus. In quiescent cells, all RAF kinases exist in the “closed” conformation, crosslinked by 14-3-3. In stimulated cells, RAF kinases in the “open” conformation without 14-3-3 bound to their N-termini are recruited by RAS-GTP platforms and form homo- and heterodimers. Since BRAF can retain 14-3-3 at its C-terminus, 14-3-3 can crosslink BRAF with CRAF, ARAF, or other BRAF, stabilizing B-B, BC, and BA dimers. In contrast, in the model CC, AA, and CA homo- and heterodimers cannot be stabilized via 14-3-3 crosslinking. (d) The CRAF and ARAF protein-protein interactions. When CRAF is in its open conformation and phosphorylated on the NtA domain (Ser338), it can bind and inhibit ROKα); feedback phosphorylation at the dimerization interface (DIF) by ERK-PP disrupts dimers and enables this interaction (6). When phosphorylated at their N-terminal 14-3-3 binding sites (Ser259 and Ser214), both CRAF and ARAF can bind and sequester MST2 kinase (7)
